Ferrocytochrome b1 (cpd00734) in ModelSEED biochemistry

formula C36H36FeN4O2, charge 4, mass 612.0

KEGG C00998

Formed in:
- H2O + Pyruvate + Ferricytochrome b1 <=> CO2 + Acetate + 2 H+ + Ferrocytochrome b1 (rxn02253, EC 1.2.5.1)
- Formate + Ferricytochrome b1 <=> CO2 + H+ + Ferrocytochrome b1 (rxn02254, EC 1.2.2.1)
- Formate + 2 Ferricytochrome b1 <=> CO2 + H+ + 2 Ferrocytochrome b1 (rxn11978, EC 1.2.2.1)